MNXR145824: Undecaprenyl diphosphate galactose rhamnose mannose abequose flippase cytoplasm to periplasm

Reaction: Undecaprenyl-diphosphate-galactose-rhamnose-mannose-abequose (MNXM1094367) [side 1] = Undecaprenyl-diphosphate-galactose-rhamnose-mannose-abequose (MNXM1094367) [side 2]
Mass and charge balanced. Transport between compartments.
Compounds:
- Undecaprenyl-diphosphate-galactose-rhamnose-mannose-abequose (MNXM1094367; biggM:udcdpgalrmnmanabe)

The same reaction in each source database:
- BiGG udcdpgalrmnmanabetpp (Undecaprenyl diphosphate galactose rhamnose mannose abequose flippase cytoplasm to periplasm): Undecaprenyl-diphosphate-galactose-rhamnose-mannose-abequose [periplasm] = Undecaprenyl-diphosphate-galactose-rhamnose-mannose-abequose [cytosol]
